MNXR143307: Peptidoglycan subunit synthesis

Reaction: undecaprenyl diphosphate + Peptidoglycan subunit of Bacillus subtilis = Undecaprenyl-diphospho-N-acetylmuramoyl-(N-acetylglucosamine)-L-ala-D-glu-meso-2,6-diaminopimeloyl-D-ala-D-ala
Not balanced or not checked.
Compounds:
- undecaprenyl diphosphate (MNXM1364680; chebi:53042), C55H92O7P2, charge 0, SMILES CC(C)=CCCC(C)=CCCC(C)=CCCC(C)=CCCC(C)=CCCC(C)=CCCC(C)=CCCC(C)=CCCC(C)=CCCC(C)=CCCC(C)=CCOP(=O)(O)OP(=O)(O)O
- Peptidoglycan subunit of Bacillus subtilis (MNXM20366; biggM:peptido_BS)
- Undecaprenyl-diphospho-N-acetylmuramoyl-(N-acetylglucosamine)-L-ala-D-glu-meso-2,6-diaminopimeloyl-D-ala-D-ala (MNXM739668; biggM:uaagmda), C95H152N8O28P2, charge -4, SMILES CC(=O)NC1C(OC2C(CO)OC(OP(=O)([O-])OP(=O)([O-])OCC=C(C)CCC=C(C)CCC=C(C)CCC=C(C)CCC=C(C)CCC=C(C)CCC=C(C)CCC=C(C)CCC=C(C)CCC=C(C)CCC=C(C)C)C(NC(C)=O)C2OC(C)C(=O)NC(C)C(=O)NC(CCC(=O)[O-])C(=O)NC(CCCC([NH3+])C(=O)[O-])C(=O)NC(C)C(=O)NC(C)C(=O)[O-])OC(CO)C(O)C1O

The same reaction in each source database:
- BiGG PPTGS_BS (Peptidoglycan subunit synthesis): H+ + Undecaprenyl diphosphate + Peptidoglycan subunit of Bacillus subtilis C40H62N8O21 = Undecaprenyl-diphospho-N-acetylmuramoyl-(N-acetylglucosamine)-L-ala-D-glu-meso-2,6-diaminopimeloyl-D-ala-D-ala
